Caption: Pontetial metabolic complementation between W. glossinidia and S. glossinidius at thiamine biosynthesis level. Thiazole phosphate carboxylate (THZ-P) is synthesized by S. glossinidius from exogenous thiamin through salvage pathway (tenA2, thiM), whereas hydroxymethyl pyrimidine pyrophosphate (HMP-PP) is synthesized by W. glossinidia from 5-aminoimidazole ribonucleotide (AIR) (thiC, thiD). THZ-P and HMP-PP are shared between both bacteria to produce the functional thiamine diphosphate that is provided to the tsetse host.
Paper: Mobile genetic element proliferation and gene inactivation impact over the genome structure and metabolic capabilities of Sodalis glossinidius, the secondary endosymbiont of tsetse flies. Eugeni Belda, et al. BMC Genomics. 2010;11:449-449. PMC3091646, F6
Pathway figure: Pontetial metabolic complementation between W
